Pathway figure: Gluconeogenesis and other rescue pathways for the generation of metabolic intermediates in low-glucose conditions
Paper: Flexibility and Adaptation of Cancer Cells in a Heterogenous Metabolic Microenvironment. Gabriele Grasmann, et al. Int J Mol Sci. 2021 Feb;22(3):1476. PMC7867260, F3
Text mining of the figure suggests these Homo sapiens genes: FBP1, PCK2, PCK1
Text mining of the figure suggests these Mus musculus genes: Fbp1, Pck2, Pck1

Caption: Gluconeogenesis and other rescue pathways for the generation of metabolic intermediates in low-glucose conditions. Precursors for biomass biosynthesis are produced from multiple alternative nutrients, like lactate or amino acids or from degradation of macromolecules (via autophagy or macropinocytosis, brown arrows/box) during a lack of glucose. Initial steps of the gluconeogenesis pathway (orange arrows), mediated by PCK1 or PCK2, are key for the generation of glycolytic intermediates under low-glucose conditions. These may serve as precursors for different metabolic pathways (marked in red) necessary for the biosynthesis of cellular biomass (highlighted in grey) also in the absence of glucose.Furthermore, the TCA cycle and enzymes of pyruvate carboxylation and degradation play an important role in the degradation or interconversion of alternative, noncarbohydrate precursors/nutrients according to the cell’s demands. TCA cycle, tricarboxylic acid cycle, Krebs cycle; PCK1/2, phosphoenolpyruvate carboxykinase cytoplasmic isoform (PCK1) or mitochondrial isoform (PCK2); FBP1/2, fructose-1,6-bisphosphatase 1; PPP, pentose phosphate pathway.
